# QUERCETIN_GLUCOSIDE_BIOSYNTHESIS_

Organism: Arabidopsis thaliana
Source: PlantGSEA

quercetin glucoside biosynthesis (Arabidopsis)

Genes (42):
AT1G06000, AT1G50580, AT1G64910, AT1G64920, AT2G22930, AT3G29630, AT4G09500, AT4G27560, AT4G27570, AT5G53990, AT5G54010, DOGT1, GT72B1, UF3GT, UGT71B1, UGT71B5, UGT71B8, UGT71C1, UGT71C2, UGT71C3, UGT71C4, UGT71C5, UGT71D1, UGT72B3, UGT73B1,
UGT73B2, UGT73B3, UGT73B4, UGT73B5, UGT73C6, UGT74F1, UGT76D1, UGT76E1, UGT76E11, UGT76E12, UGT76E2, UGT78D1, UGT78D2, UGT78D3, UGT84B1, UGT88A1, UGT89B1

Collection: other
